Pathway figure: Importance of diphthamide modified EF2 for translational accuracy and competitive cell growth in yeast
Paper: Importance of diphthamide modified EF2 for translational accuracy and competitive cell growth in yeast. Harmen Hawer, et al. PLoS One. 2018;13(10):e0205870. PMC6193676, F1
Possible Homo sapiens genes, matched automatically to the figure's text: DPH1, DPH5, DPH6, DPH7

Caption: In step one (1, black label), Dph1-Dph4 use SAM as amino-carboxyl-propyl (ACP) donor to modify His-699 in EF2 with ACP. Next (2, blue label), Dph5 generates methyl-diphthine using the methyl donor function of SAM. Subsequently (3, green label), this intermediate is converted to diphthine by demethylase Dph7 before finally (4, red label), Dph6 generates diphthamide from diphthine using ammonium and ATP. Diphthamide can be ADP-ribosylated by diphtheria toxin (DT) to inactivate EF2 and cause cell death. Note that prior to ACP formation, Dph5 binds to unmodified EF2 and dissociates from intermediate methyl-diphthine in a fashion licensed by Dph7 [,]. The model is derived and up-dated from Schaffrath et al. (2014) [].
